Histidine Degradation

A scenario is the conversion of a defined substrate into a defined product. Each reaction list is pooled over the scenarios named above it and their alternative paths, so a single conversion may use only some of its reactions.

Scenario: Histidine to Glutamate (3 paths)
  L-Histidine <=> NH3 + Urocanate (EC 4.3.1.3)
  4-Imidazolone-5-propanoate <=> H2O + Urocanate (EC 4.2.1.49)
  H2O + 4-Imidazolone-5-propanoate => N-Formimino-L-glutamate (EC 3.5.2.7)
  H2O + N-Formimino-L-glutamate => NH3 + N-Formyl-L-glutamate (EC 3.5.3.13)
  H2O + N-Formyl-L-glutamate => L-Glutamate + Formate (EC 3.5.1.68)
  L-Glutamate + Formamide => H2O + N-Formimino-L-glutamate (EC 3.5.3.8)
  L-Glutamate + 5-Formiminotetrahydrofolate <=> Tetrahydrofolate + N-Formimino-L-glutamate (EC 2.1.2.5)